A human network variation map (an asterisk marks a variant)

Members:
- DNA replication licensing (N01468): ORC == CDC6 == CDT1 == MCM -> pre-RC+DDK == CDC45+TICRR+MTBP == CDK
- Cdt1 downregulation (N01469): MCIDAS -| GMNN -| CDT1
- Pre-IC formation (N01470): TOPBP1+RECQL4 == POLE == GINS -> ORC+CDC6+CDT1 == CDC45+MCM+GINS == POLE+TOPBP1+TICRR+MTBP+RECQL4
- Origin unwinding and elongation (N01471): CMG+POLE+MCM10 == POLA+PRIM == RPA -> CMG+MCM10+CTF4+POLA+POLE == RFC+PCNA
- Okazaki fragment maturation (N01472): POLD+PCNA -> DNA2 == RNaseH2 == FEN1 -> LIG1
- DNA replication termination (N01473): CMG+PIF1 -> CMG+CRL2-LRR1 -> CMG == MCM7+Ub -> MCM7+VCP+UFD1+NPL4
- TRAIP-dependent replisome disassembly (N01474): CMG+TRAIP -> CMG == MCM7+Ub -> MCM7+VCP+UFD1+NPL4

Name of this map: DNA replication
KEGG network variation map nt06509, Homo sapiens
Category: Pathway view; Replication, repair and transcription

Diseases:
- Meier-Gorlin syndrome (H01889)

Cross-references:
- PATH: hsa04110 hsa03030
